1,2-(9Z,12Z-octadecadienoyl)-3-O-beta-D-galactosyl-sn-glycerol (cpd25074) in ModelSEED biochemistry

formula C45H78O10, charge 0, mass 794.0; SMILES CCCCC/C=C\C/C=C\CCCCCCCC(=O)OC[C@H](CO[C@@H]1O[C@H](CO)[C@H](O)[C@H](O)[C@H]1O)OC(=O)CCCCCCC/C=C\C/C=C\CCCCC; InChIKey BROOMPUVDPTGEG-RHNBIRJRSA-N

Synonyms: (2S)-3-(beta-D-galactopyranosyloxy)propane-1,2-diyl (9Z,12Z,9'Z,12'Z)di-octadeca-9,12-dienoate; 1,2-di-(9Z,12Z-octadecadienoyl)-3-beta-D-galactosyl-sn-glycerol; 1,2-dilinoleoyl-3-(beta-D-galactosyl)-sn-glycerol; 1-18:2-2-18:2-monogalactosyldiacylglycerol; 18:2-18:2-MGDG

MetaCyc CPD-8165; ChEBI 90506

Formed in:
- UDP-D-galactopyranose + 1,2-di-(9Z,12Z-octadecadienoyl)-sn-glycerol <=> UDP + H+ + 1,2-(9Z,12Z-octadecadienoyl)-3-O-beta-D-galactosyl-sn-glycerol (rxn52635)
Consumed in:
- 1,2-(9Z,12Z-octadecadienoyl)-3-O-beta-D-galactosyl-sn-glycerol <=> 2 H+ + 1-18:3-2-18:2-monogalactosyldiacylglycerol (rxn24865, EC 1.14.99.-)
- 1,2-(9Z,12Z-octadecadienoyl)-3-O-beta-D-galactosyl-sn-glycerol <=> 2 H+ + 1-(9Z,12Z-octadecadienoyl)-2-(9Z,12Z,15Z-octadecatrienoyl)-3-O-beta-D-galactosyl-sn-glycerol (rxn24867, EC 1.14.99.-)
- UDP-galactose + 1,2-(9Z,12Z-octadecadienoyl)-3-O-beta-D-galactosyl-sn-glycerol <=> UDP + H+ + 1,2-(9Z,12Z-octadecadienoyl)-3-O-[alpha-D-galactosyl-(1->6)-O-beta-D-galactosyl]-sn-glycerol (rxn37848)
- O2 + 2 H+ + 1,2-(9Z,12Z-octadecadienoyl)-3-O-beta-D-galactosyl-sn-glycerol + 2 Reduced-ferredoxins <=> 2 H2O + 1-(9Z,12Z-octadecadienoyl)-2-(9Z,12Z,15Z-octadecatrienoyl)-3-O-beta-D-galactosyl-sn-glycerol + 2 Oxidized-ferredoxins (rxn40976, EC 1.14.19.35)
- O2 + 2 H+ + 1,2-(9Z,12Z-octadecadienoyl)-3-O-beta-D-galactosyl-sn-glycerol + 2 Reduced-ferredoxins <=> 2 H2O + 1-18:3-2-18:2-monogalactosyldiacylglycerol + 2 Oxidized-ferredoxins (rxn46775)